PHPT1 (Homo sapiens): relations recorded in Comparative Toxicogenomics Database
Pathway Commons computed the links between genes from records about chemicals. Many just mean that two genes share a chemical or a treatment in the cited papers.

PHPT1 has its expression controlled by FGF2 [PMID 37664457].
PHPT1 is affected by 2,2',4,4'-Tetrabromodiphenyl ether [PMID 31675489]; 2,4-dibromophenyl 2,4,6-tribromophenyl ether [PMID 31675489]; 3,3',5,5'-tetrabromobisphenol A [PMID 31675489]; 5-aza-2'-deoxycytidine [PMID 23300844]; aflatoxin B1 [PMID 27153756]; aristolochic acid A [PMID 33212167]; benzo[a]pyrene [PMID 27901495]; bisphenol A [PMID 30903817, 37567409]; cadmium dichloride [PMID 26472689]; chloropicrin [PMID 26352163]; cisplatin [PMID 23300844]; copper(II) sulfate [PMID 19549813]; decabromodiphenyl ether [PMID 31675489]; diazinon [PMID 22964155]; doxorubicin [PMID 29803840]; ethyl methanesulfonate [PMID 23649840]; formaldehyde [PMID 23649840]; ivermectin [PMID 32959892]; methyl methanesulfonate [PMID 23649840]; microcystin RR [PMID 19111056]; sodium arsenite [PMID 25879800, 30528433]; sulforaphane [PMID 31838189]; valproic acid [PMID 23179753, 25979313, 29154799]; zoledronic acid [PMID 20977926].